Complex: Kif17-Lin10-Lin2-Lin7-NR2B complex
Species: Mus musculus
Database: CORUM
Description: The authors suggest that KIF17, a neuron-specific molecular motor with microtubule plus-end-directed motility interacts directly with a mLin-10 PDZ domain, resulting in the transport of NR2B in dendrites. They propose this motor-cargo complex as the sorting machinery for NR2B. Since the authors did not specify Lin-7, we used isoform Lin7a.
Functions: cytoskeleton-dependent intracellular transport; response to stimulus; neurogenesis; generation of neurons; neuron differentiation
Cell line: brain
Purification: coimmunoprecipitation
Reference: PMID 10846156

Subunits (5):
- Apba1 (amyloid beta precursor protein binding family A member 1): Amyloid beta A4 precursor protein-binding family A member 1
- Cask (calcium/calmodulin dependent serine protein kinase): Peripheral plasma membrane protein CASK
- Grin2b (glutamate receptor, ionotropic, NMDA2B (epsilon 2)): Glutamate receptor ionotropic, NMDA 2B
- Kif17 (kinesin family member 17): Kinesin-like protein KIF17
- Lin7a (lin-7 homolog A, crumbs cell polarity complex component): Protein lin-7 homolog A
